Overview of the metabolic process from amino acid metabolism to shikimate metabolic pathway and downstream indole/tryptophan pathway in Clematis terniflora DC
Enhanced metabolic process to indole alkaloids in Clematis terniflora DC. after exposure to high level of UV-B irradiation followed by the dark. Cuixia Gao, et al. BMC Plant Biol. 2016;16:231. PMC5078895, F8

Overview of the metabolic process from amino acid metabolism to shikimate metabolic pathway and downstream indole/tryptophan pathway in Clematis terniflora DC. leaves exposed to high level of UV-B irradiation and the dark. Red color indicates an increase. Abbreviations: metH, 5-Methyltetrahydropteroyltriglutamate-homocysteine methyltransferase; metK, S-adenosyl-L-methionine synthetase; L-SD, L-serine deaminase; SK, shikimate kinase; EPSPS, 5-enolpyruvylshikimate-3-phosphate synthase; CS, chorismate synthase; AS, anthranilate synthase; PAT, phosphoribosylanthranilate transferase; PAI, phosphoribosylanthranilate isomerase; IGPS, indole-3-glycerol phosphate synthase; TS, tryptophan synthase
